The Major Facilitator Superfamily (MFS) (TC 2.A.1) (part 15 of 15)

Transporter Classification Database family. Class 2: Electrochemical Potential-driven Transporters; subclass 2.A: Porters (uniporters, symporters, antiporters). Superfamily: Major Facilitator (MFS) Superfamily. 1028 transport systems.

2.A.1.90.5  Uncharacterized MFS porter, NPT1 or ApiAT8, of 577 aas and 12 TMSs in a 1 + 5 + 6 TMS arrangement (Wunderlich 2022).
Example: NPT1 of Plasmodium falciparum
Protein: NPT1 (Q8I291) - Novel putative transporter 1, putative - Plasmodium falciparum (isolate 3D7) - 12 TMS

Subfamily 2.A.1.91: The Uncharacterized Major Facilitator-35 (UMF35) Family

2.A.1.91.1  MFS porter of unknown function, P115, of 1283 aas and 12 TMSs in a 1 + 2 + 3 + 6 TMS arrangement (Wunderlich 2022).
Example: P115 of Plasmodium falciparum
Protein: PF3D7_1117000 (Q8IIJ7) - Uncharacterized protein - Plasmodium falciparum (isolate 3D7) - 13 TMS

2.A.1.91.2  Uncharacterized MFS domain-containing protein, P115, of 984 aas and 12 TMSs in a 1 + 2 + 3 + 6 TMS arrangement.
Example: P115 of Plasmodium chabaudi chabaudi
Protein: UEK54337.1 - MFS domain-containing protein P115 - Plasmodium yoelii - 8 TMS

2.A.1.91.3  Uncharacterized protein of 1156 aas with 12 TMSs in a 1 (N-terminal) + 2 (residues 140 - 200) + 3 (residues 370 - 470) + 6 (residues 940 - 1140) TMS arrangement.
Example: UP of Plasmodium malariae
Protein: XP_028861587.1 - conserved Plasmodium protein, unknown function - Plasmodium malariae - 13 TMS

2.A.1.91.4  Plasmodium protein of 1061 aas and 10 = 12 TMSs in a 1 + 2 + 3 + 4 - 6 TMS arrangement.
Example: Conserved protein of Plasmodium ovale curtisi
Protein: SBS86540.1 - conserved Plasmodium protein, unknown function - Plasmodium ovale curtisi - 11 TMS